UDP-L-arabinose biosynthesis II (from L-arabinose)

Organism: Arabidopsis thaliana
Source: AraCyc 15.0

Steps:
1. β-L-arabinopyranose + ATP => β-L-arabinose 1-phosphate + ADP + H+ (EC 2.7.1.46; L-ARABINOKINASE-RXN)
   enzyme: arabinose kinase, encoded by AT3G42850.2; evidence: computational
   enzyme: arabinose kinase, encoded by ARA1 (AT4G16130.1); evidence: experimental
2. H+ + β-L-arabinose 1-phosphate + UTP => UDP-β-L-arabinopyranose + diphosphate (EC 2.7.7.37; RXN-7401)
   enzyme: UDP-L-arabinose pyrophosphorylase, encoded by AT5G52560.1; Km β-L-arabinose 1-phosphate 1500 µM; evidence: experimental, PMID 17341835. Note: An activity of 44.5 +/- 0.9 units/mg protein, a kcat of 138 s^-1, and a kcat/Km of 9.2 x 10^4 M^-1 s^-1 was measured for this UDP-sugar formation reaction in the presence of 1 mM of the monosaccharide-1-P and 1 mM UTP [PMID 17341835].

Genes (3): AT3G42850, ARA1, USP

Identifier: PWY-82
Synonyms: UDP-L-arabinose biosynthesis (salvage pathway)
Pathway class: UDP-sugar Biosynthesis
Evidence: experimental
References: PMID 14426659, 10517829, 15326166

Summary:
General Information: L-Arabinose, the 4-epimer of D-xylose, is a monosaccharide found primarily in plants. It is mainly present in cell wall polymers such as pectic (rhamnogalacturonan I, rhamnogalacturonan II) and hemicellulosic (xylan, xyloglucan) components, as well as in the glycosyl-moieties of proteins such as arabinogalactan proteins and extensions [PMID 10517829, 10640355]. Although little is known of the incorporation of arabinose into these polymers or the contribution of the arabinosyl-substituents to the functions of the wall polymers, it has been demonstrated that arabinose-containing polymers are derived from UDP-L-arabinose, the activated sugar used by arabinosyltransferases.

The formation of UDP-L-arabinose occurs via two routes: a) a salvage pathway leading to the formation of UDP-L-arabinose from free arabinose (this pathway), and b) a de novo synthesis route involving the epimerisation of UDP-D-xylose by a UDP-D-xylose 4-epimerase (UDP-L-arabinose biosynthesis I (from UDP-xylose)). 

In plants, the primary role of the sugar salvage pathways is presumed to be in the recycling of sugars derived from the turnover of macromolecules such as polysaccharides, galactolipids and proteoglycans, which have sugar components. 

Key Notes on the Enzymes: Numerous bacterial, fungal, and mammalian sugar kinase genes have been isolated and have led to the identification of three evolutionarily distinct gene families: hexokinase, ribokinase and galactokinase families. In plants, few enzymes of the galactokinase have been described: both galactokinase and arabinokinase activities have been reported in cell-free preparations from seedlings of Phaseolus aureus [PMID 14426659, 165743]; additionally, the Arabidopsis thaliana ARA1 gene encoding an arabinose kinase (its activity was detected in crude extracts) has been cloned. The formation of UDP-L-arabinose at the end of the salvage pathway is achieved by a UDP-L-arabinose pyrophosphorylase. An enzyme with such activity has been purified from pea sprouts. This enzyme (USP for 'UDP-sugar pyrophosphorylase') was shown to have a broad range of monosaccharide substrates [PMID 15326166].
